Hydrogen sulfide biosynthesis in Buchnera aphidicola subsp. Acyrthosiphon pisum (strain APS) (Acyrthosiphon pisum symbiotic bacterium)

Class: Sulfur metabolism

Sub-pathway: sulfite from sulfate
Step 1 of 3: Sulfate adenylyltransferase subunit 2, gene cysD (BU424), UniProt P57499, EC 2.7.7.4
  sulfate + ATP + H(+) = adenosine 5'-phosphosulfate + diphosphate [RHEA:18133]
  Function: With CysN forms the ATP sulfurylase (ATPS) that catalyzes the adenylation of sulfate producing adenosine 5'-phosphosulfate (APS) and diphosphate, the first enzymatic step in sulfur assimilation pathway. APS synthesis involves the formation of a high-energy phosphoric-sulfuric acid anhydride bond driven by GTP hydrolysis by CysN coupled to ATP hydrolysis by CysD.
  Evidence for the pathway: by sequence model
Step 1 of 3: Sulfate adenylyltransferase subunit 1, gene cysN (BU423), UniProt P57498, EC 2.7.7.4
  sulfate + ATP + H(+) = adenosine 5'-phosphosulfate + diphosphate [RHEA:18133]
  Evidence for the pathway: by sequence model
Step 2 of 3: Adenylyl-sulfate kinase, gene cysC (BU422), UniProt P57497, EC 2.7.1.25
  adenosine 5'-phosphosulfate + ATP = 3'-phosphoadenylyl sulfate + ADP + H(+) [RHEA:24152]
  Function: Catalyzes the synthesis of activated sulfate.
Step 3 of 3: Phosphoadenosine 5'-phosphosulfate reductase, gene cysH (BU426), UniProt P57501, EC 1.8.4.8
  [thioredoxin]-disulfide + sulfite + adenosine 3',5'-bisphosphate + 2 H(+) = [thioredoxin]-dithiol + 3'-phosphoadenylyl sulfate [RHEA:11724]
  Location: Cytoplasm
  Evidence for the pathway: by sequence model

Sub-pathway: hydrogen sulfide from sulfite (NADPH route)
Step 1 of 1: Sulfite reductase [NADPH] hemoprotein beta-component, gene cysI (BU427), UniProt P57502, EC 1.8.1.2
  hydrogen sulfide + 3 NADP(+) + 3 H2O = sulfite + 3 NADPH + 4 H(+) [RHEA:13801]
  Cofactors: siroheme, [4Fe-4S] cluster
  Evidence for the pathway: by sequence model
Step 1 of 1: Sulfite reductase [NADPH] flavoprotein alpha-component, gene cysJ (BU428), UniProt P57503, EC 1.8.1.2
  hydrogen sulfide + 3 NADP(+) + 3 H2O = sulfite + 3 NADPH + 4 H(+) [RHEA:13801]
  Cofactors: FAD, FMN
  Evidence for the pathway: by sequence model
